3-oxo-axenol biosynthetic gene cluster (FunBGCs FBGC00720)

Organism: Flammulina velutipes KACC42780

Genes, in cluster order
- axeB: terpene synthase AxeB
- axeC: cytochrome P450 monooxygenase AxeC

References: PMID 38606577